FBXO15 (Homo sapiens): relations recorded in Comparative Toxicogenomics Database
This database curates links between chemicals and genes. Its gene-to-gene pairs are inferred by rule, often only because both genes are linked to the same chemical, so the cited papers may not show a direct effect.

FBXO15 is affected by 4,4'-sulfonyldiphenol [PMID 31601247]; CGP 52608 [PMID 28238834]; N(alpha)-methyl-L-tryptophan [PMID 31054353]; N-Nitrosopyrrolidine [PMID 32234424]; O-methyleugenol [PMID 32234424]; Rosiglitazone [PMID 16982809]; aflatoxin B1 [PMID 22100608, 30157460]; all-trans-retinoic acid [PMID 33167477]; cadmium atom [PMID 33040242]; cyclosporin A [PMID 20106945]; methylmercury chloride [PMID 28001369]; ochratoxin A [PMID 30559759]; silicon dioxide [PMID 25895662]; sunitinib [PMID 31533062]; titanium dioxide [PMID 34973136]; valproic acid [PMID 29154799].
FBXO15 is in a complex with RORA.